# GUF1
Organism: Homo sapiens
Identifier: Q8N442
Protein name: Translation factor GUF1, mitochondrial

Regulation collected from pathway and interaction resources:
1. MYC (Myc proto-oncogene protein) activates GUF1 [SPIKE; PMID 17093053]

Intercellular roles and location: intracellular